EC 2.7.6.4: nucleotide diphosphokinase (BRENDA)
Reaction: ATP + nucleoside 5'-phosphate = AMP + 5'-phosphonucleoside 3'-diphosphate
Class: Transferases > Transferring phosphorus-containing groups > Diphosphotransferases
Synonyms: ATP nucleotide 3'-pyrophosphokinase, ATP:nucleotide pyrophosphotransferase, nucleotide 3'-pyrophosphokinase, nucleotide pyrophosphokinase, nucleotide pyrophosphotransferase, pyrophosphokinase, nucleotide
BRENDA pathways: ppGpp biosynthesis
KEGG pathways: Purine metabolism
MetaCyc pathways: ppGpp metabolism

Nishino, T.; Murao, S. Purification and some properties of ATP:nucleotide pyrophosphotransferase of Streptomyces adephospholyticus (1974), Agric. Biol. Chem., 38, 2491-2496.
Organisms: Streptomyces adephospholyticus, Streptomyces adephospholyticus A-4668
Protein: A-4668 [Streptomyces adephospholyticus, Streptomyces adephospholyticus A-4668]
Substrates and products: ATP -> AMP + adenosine-3'-diphosphate-5'-triphosphate [Streptomyces adephospholyticus, Streptomyces adephospholyticus A-4668]
Specific activity: 915 µmol/min/mg [Streptomyces adephospholyticus]
Molecular weight: 28000 Da (gel filtration) [Streptomyces adephospholyticus]
Temperature optimum: 50 °C (pH 10.0) [Streptomyces adephospholyticus]
Temperature range: 40-55 °C (40°C: 70% of maximal activity, 55°C: about 85% of maximal activity, pH 10.0) [Streptomyces adephospholyticus]
pH stability: 4 (37°C, 20 h, 70% loss of activity) [Streptomyces adephospholyticus]; 5.5-10.5 (37°C, 20 h, stable) [Streptomyces adephospholyticus]; 11 (37°C, 20 h, 80% loss of activity) [Streptomyces adephospholyticus]
Thermal stability: 60 °C (30 min, more than 80% of the activity remains) [Streptomyces adephospholyticus]; 65 °C (30 min, 75% residual activity) [Streptomyces adephospholyticus]
Storage: no measurable loss of activity is detected after several months in a refrigerator [Streptomyces adephospholyticus]

Murao, S.; Nishino, T. Isolation and identification of ATP:nucleotide pyrophosphotransferase-producing microorganism (1974), Agric. Biol. Chem., 38, 2483-2489.
Organisms: Streptomyces adephospholyticus
Substrates and products: ATP -> AMP + adenosine-3'-diphosphate-5'-triphosphate
Source tissue: culture filtrate (the highest activity is obtained after 30-40 h cultivation)

Nishino, T.; Murao, S. Physicochemical and enzymatic properties of ATP:nucleotide pyrophosphotransferase (1975), Agric. Biol. Chem., 39, 1827-1833.
Organisms: Streptomyces adephospholyticus
Substrates and products: ATP -> AMP + adenosine-3'-diphosphate-5'-triphosphate; ATP + ADP -> AMP + adenosine 3'-diphosphate 5'-diphosphate; ATP + GDP -> AMP + guanosine 3'-diphosphate 5'-diphosphate; ATP + GMP -> AMP + guanosine 3'-phosphate 5'-diphosphate; ATP + GTP -> AMP + guanosine-3'-diphosphate-5'-triphosphate; ATP + IDP -> AMP + inosine 3'-diphosphate 5'-diphosphate; ATP + IMP -> AMP + inosine 3'-diphosphate 5'-phosphate; ATP + ITP -> AMP + inosine 3'-diphosphate 5'-triphosphate; dATP + ADP -> dAMP + adenosine 3'-diphosphate 5'-diphosphate; dATP + ATP -> dAMP + adenosine 3'-diphosphate 5'-triphosphate; dATP + GDP -> dAMP + guanosine 3'-diphosphate 5'-diphosphate; dATP + GMP -> dAMP + guanosine 3'-diphosphate 5'-phosphate; dATP + GTP -> dAMP + guanosine 3'-diphosphate 5'-triphosphate; dATP + IDP -> dAMP + inosine 3'-diphosphate 5'-triphosphate; dATP + IMP -> dAMP + inosine 3'-diphosphate 5'-phosphate; dATP + ITP -> dAMP + inosine 3'-diphosphate 5'-triphosphate
Metals and ions: Co2+ (absolute requirement for a divalent metal ion, at pH 10.0 Mg2+ and Mn2+ are most effective, at pH 7.0 Mg2+, Co2+, Mn2+, Fe2+ and Zn2+ are effective); Fe2+ (absolute requirement for a divalent metal ion, at pH 10.0 Mg2+ and Mn2+ are most effective, at pH 7.0 Mg2+, Co2+, Mn2+, Fe2+ and Zn2+ are effective); Mg2+ (absolute requirement for a divalent metal ion, at pH 10.0, Mg2+ and Mn2+ are most effective. At pH 7.0, Mg2+, Co2+, Mn2+, Fe2+ and Zn2+ are effective); Mn2+ (absolute requirement for a divalent metal ion, at pH 10.0 Mg2+ and Mn2+ are most effective, at pH 7.0 Mg2+, Co2+, Mn2+, Fe2+ and Zn2+ are effective); Zn2+ (absolute requirement for a divalent metal ion, at pH 10.0 Mg2+ and Mn2+ are most effective, at pH 7.0 Mg2+, Co2+, Mn2+, Fe2+ and Zn2+ are effective)
Inhibitors (-): EDTA (5 mM, 98.5% inhibition); KMnO4 (1 mM, 76% inhibition); Na-diphosphate (1 mM, 14% inhibition); SDS (0.1%, 87% inhibition); tetracyclin (0.5 mg/ml, 37% inhibition)
Localisation: extracellular
Subunits: monomer (1 * 28000, SDS-PAGE)
Molecular weight: 28000 Da (1 * 28000, SDS-PAGE); 29000 Da (equilibrium sedimentation)
pH optimum: 6-8 (optimal pH with Co2+ as stimulating cation); 10-10.5 (optimal pH with Mg2+ or Mn2+ as stimulating cation)
pI: 7.7 (isoelectric focusing)

Mukai, J.I.; Hirashima, A.; Mikuniya, T. Nucleotide 2',3'-cyclic monophosphokinase action of Streptomyces nucleotide 3'-pyrophosphokinase (1991), Agric. Biol. Chem., 55, 117-122.
Organisms: Streptomyces morookaense
Protein: IFO 13416
Substrates and products: dinucleotide 3',5'-diphosphodiester linkages, namely pAppA, ppAppA, and pppAppA are formed as transient intermediate during the diphosphokinase-catalyzed reaction of ApppA, AppppA, and ApppppA leading to the synthesis of pAp, ppAp and pppAp, which in turn is further converted to pAp, respectively

Murao, S.; Nishino, T.; Hamagishi, Y. Synthesis of guanosine-3'-diphosphate-5'-diphosphate by nucleotide pyrophosphotransferase (1974), Agric. Biol. Chem., 38, 887-889.
Organisms: Streptomyces adephospholyticus
Substrates and products: ATP -> AMP + adenosine-3'-diphosphate-5'-triphosphate; ATP + GTP -> AMP + guanosine-3'-diphosphate-5'-triphosphate

Oki, T.; Yoshimoto, A.; Sato, S.; Takamatsu, A. Purine nucleotide pyrophosphotransferase from Streptomyces morookaensis, capable of synthesizing pppApp and pppGpp (1975), Biochim. Biophys. Acta, 410, 262-272.
Organisms: Streptomyces morookaense, Streptomyces morookaense ATCC 19166
Protein: ATCC19166 [Streptomyces morookaense, Streptomyces morookaense ATCC 19166]
Substrates and products: ATP -> AMP + adenosine-3'-diphosphate-5'-triphosphate [Streptomyces morookaense, Streptomyces morookaense ATCC 19166]; ATP + ADP -> AMP + adenosine 3'-diphosphate 5'-diphosphate [Streptomyces morookaense, Streptomyces morookaense ATCC 19166]; ATP + AMP -> AMP + adenosine 3'-phosphate 5'-diphosphate [Streptomyces morookaense]; ATP + GDP -> AMP + guanosine 3'-diphosphate 5'-diphosphate [Streptomyces morookaense, Streptomyces morookaense ATCC 19166]; ATP + GMP -> AMP + guanosine 3'-phosphate 5'-diphosphate [Streptomyces morookaense]; ATP + GTP -> AMP + guanosine-3'-diphosphate-5'-triphosphate [Streptomyces morookaense, Streptomyces morookaense ATCC 19166]; dATP + ADP -> dAMP + adenosine 3'-diphosphate 5'-diphosphate [Streptomyces morookaense]; dATP + GDP -> dAMP + guanosine 3'-diphosphate 5'-diphosphate [Streptomyces morookaense]; dATP + GTP -> dAMP + guanosine 3'-diphosphate 5'-triphosphate (40.2% of the activity with GTP as substrate) [Streptomyces morookaense, Streptomyces morookaense ATCC 19166]; pppApp + ADP -> ppApp + ATP [Streptomyces morookaense]; pppApp + GDP -> ppGpp + ATP [Streptomyces morookaense]; pppApp + GTP -> pppGpp + ATP (32.2% of the activity with GTP as substrate) [Streptomyces morookaense]
Metals and ions: Co2+ (stimulates at an optimal concentration of 60 mM) [Streptomyces morookaense]; Fe2+ (15% stimulation at the optimal concentration of 50-60 mM) [Streptomyces morookaense]; Mg2+ (most actively stimulates at 30-100 mM, half-maximal activation from 10 to 100 mM) [Streptomyces morookaense]; Mn2+ (half-maximal activation from 10 to 100 mM) [Streptomyces morookaense]; Zn2+ (18% stimulation at the optimal concentration of 10-20 mM) [Streptomyces morookaense]
Activators (+): bovine serum albumin (0.01 mg/ml, stimulates) [Streptomyces morookaense]; Tween 40 (0.01-0.001%, stimulate) [Streptomyces morookaense]
KM: 0.2 mM for GDP (pH 10.0, 37°C, reaction with pppApp) [Streptomyces morookaense]; 0.25 mM for GDP (pH 10.0, 37°C, reaction with dATP) [Streptomyces morookaense]; 0.46 mM for GDP (pH 10.0, 37°C, reaction with ATP) [Streptomyces morookaense]; 0.47 mM for GTP (pH 10.0, 37°C, reaction with dATP) [Streptomyces morookaense]; 0.89 mM for GMP (pH 10.0, 37°C, reaction with ATP) [Streptomyces morookaense]; 1.54 mM for GTP (pH 10.0, 37°C, reaction with ATP) [Streptomyces morookaense]; 1.61 mM for ADP (pH 10.0, 37°C, reaction with pppApp) [Streptomyces morookaense]; 1.67 mM for GTP (pH 10.0, 37°C, reaction with pppApp) [Streptomyces morookaense]; 1.67 mM for ADP (pH 10.0, 37°C, reaction with dATP) [Streptomyces morookaense]; 2.78 mM for AMP (pH 10.0, 37°C, reaction with ATP) [Streptomyces morookaense]; 3.23 mM for ADP (pH 10.0, 37°C, reaction with ATP) [Streptomyces morookaense]
Source tissue: culture filtrate [Streptomyces morookaense]
Subunits: monomer (1 * 24000, SDS-PAGE) [Streptomyces morookaense]
Molecular weight: 24000 Da (1 * 24000, SDS-PAGE) [Streptomyces morookaense]; 25000 Da (gel filtration) [Streptomyces morookaense]
pH optimum: 7.5-8 (reaction activated by Fe2+) [Streptomyces morookaense]; 9-9.5 (reaction activated by Co2+ and Zn2+) [Streptomyces morookaense]; 10 (above, reaction activated by Mg2+ or Mn2+) [Streptomyces morookaense]
pI: 6.9 (isoelectric focusing) [Streptomyces morookaense]
pH stability: 7-11 (37°C, 2 h, 90% of the original activity is retained) [Streptomyces morookaense]
Thermal stability: 37 °C (pH 7-11, 37°C, over 90% of the original activity is retained after 2 h) [Streptomyces morookaense]; 40 °C (10 min, 50% loss of original activity, inactivation is prevented by addition of substrate, non-ionic surface active agents or protein) [Streptomyces morookaense]; 100 °C (pH 9-11, in 0.05 M glycine/NaOH buffer containing 0.01 M MgCl2, no significant loss of activity after 15 min) [Streptomyces morookaense]
Stability: at low protein concentration, below 0.01 mg/ml, considerable loss in activity [Streptomyces morookaense]
Storage: 4°C, 0.05 M glycine/NaOH buffer, pH 9.0, 0.01 M MgCl2, in 60% saturated ammonium sulfate, 1 mg protein per mol, stable for at least several months [Streptomyces morookaense]

Mukai, J.I.; Kukita, T.; Murao, S.; Nishino, T. Acceptor specificity of ATP:nucleoside-5-phosphate pyrophosphotransferase from Streptomyces adephospholyticus. Synthesis of the 3-pyrophosphates of pyrimidine nucleotides, some oligoribonucleotides, 5-diphosphonucleosidic coenzymes and mG-5-ppp-5-Am (1978), J. Biochem., 83, 1209-1212.
Organisms: Streptomyces adephospholyticus, Streptomyces morookaense
Substrates and products: dATP + AMP -> dAMP + adenosine 3'-diphosphate 5'-phosphate [Streptomyces adephospholyticus]; dATP + ApG -> dAMP + ApGpp [Streptomyces adephospholyticus]; dATP + ApUpG -> dAMP + ApUpGpp [Streptomyces adephospholyticus]; dATP + beta-NADH -> dAMP + ? [Streptomyces adephospholyticus]; dATP + CTP -> dAMP + cytidine 3'-diphosphate 5'-triphosphate [Streptomyces adephospholyticus]; dATP + GDP-glucose -> dAMP + ? [Streptomyces adephospholyticus]; dATP + GMP -> dAMP + guanosine 3'-diphosphate 5'-phosphate [Streptomyces adephospholyticus]; dATP + GpA -> dAMP + GpApp [Streptomyces adephospholyticus]; dATP + GpG -> dAMP + GpGpp [Streptomyces adephospholyticus]; dATP + GTP -> dAMP + guanosine 3'-diphosphate 5'-triphosphate [Streptomyces adephospholyticus, Streptomyces morookaense]; dATP + UDP-glucose -> dAMP + ? [Streptomyces adephospholyticus]; dATP + UpG -> dAMP + UpGpp [Streptomyces adephospholyticus]; dATP + UTP -> dAMP + uridine 3'-diphosphate 5'-triphosphate [Streptomyces adephospholyticus]
KM: 0.2 mM for GDP (pH 10.0, 37°C, reaction with pppApp) [Streptomyces morookaense]
Molecular weight: 24000 Da (glycerol gradient centrifugation) [Streptomyces morookaense]

Oki, T.; Yoshimoto, A.; Ogasawara, T.; Sato, S.; Takamatsu, A. Occurrence of pppApp-synthesizing activity in actinomycetes and isolation of purine nucleotide pyrophosphotransferase (1976), Arch. Microbiol., 107, 183-187.
Organisms: Streptomyces aspergilloides, Streptomyces hachijoensis, Streptomyces morookaense, Streptomyces septatus, Streptomyces violascens
Substrates and products: ATP + ADP -> AMP + adenosine 3'-diphosphate 5'-diphosphate [Streptomyces morookaense, Streptomyces aspergilloides]; ATP + AMP -> AMP + adenosine 3'-phosphate 5'-diphosphate [Streptomyces morookaense]; ATP + GDP -> AMP + guanosine 3'-diphosphate 5'-diphosphate [Streptomyces morookaense, Streptomyces aspergilloides]; ATP + GMP -> AMP + guanosine 3'-phosphate 5'-diphosphate [Streptomyces morookaense]; ATP + GTP -> AMP + guanosine-3'-diphosphate-5'-triphosphate [Streptomyces morookaense, Streptomyces aspergilloides]; dATP + ADP -> dAMP + adenosine 3'-diphosphate 5'-diphosphate [Streptomyces morookaense]; dATP + GDP -> dAMP + guanosine 3'-diphosphate 5'-diphosphate [Streptomyces morookaense]; dATP + GTP -> dAMP + guanosine 3'-diphosphate 5'-triphosphate [Streptomyces morookaense]
KM: 0.25 mM for GDP (pH 10.0, 37°C, reaction with dATP) [Streptomyces morookaense]; 0.44 mM for ADP (pH 10.0, 37°C reaction with ATP) [Streptomyces aspergilloides]; 0.46 mM for GDP (pH 10.0, 37°C, reaction with ATP) [Streptomyces morookaense]; 0.47 mM for GTP (pH 10.0, 37°C, reaction with dATP) [Streptomyces morookaense]; 0.77 mM for ADP (pH 10.0, 37°C reaction with ATP) [Streptomyces aspergilloides]; 0.89 mM for GMP (pH 10.0, 37°C, reaction with ATP) [Streptomyces morookaense]; 1.61 mM for ADP (pH 10.0, 37°C, reaction with pppApp) [Streptomyces morookaense]; 1.67 mM for GTP (pH 10.0, 37°C, reaction with pppApp) [Streptomyces morookaense]; 1.75 mM for GTP (pH 10.0, 37°C reaction with ATP) [Streptomyces morookaense]; 2.38 mM for ADP (pH 10.0, 37°C reaction with ATP) [Streptomyces aspergilloides]; 2.78 mM for AMP (pH 10.0, 37°C, reaction with ATP) [Streptomyces morookaense]; 3.23 mM for ADP (pH 10.0, 37°C, reaction with ATP) [Streptomyces morookaense]; 16.67 mM for ADP (pH 10.0, 37°C reaction with dATP) [Streptomyces morookaense]
Localisation: extracellular [Streptomyces hachijoensis, Streptomyces violascens, Streptomyces morookaense, Streptomyces aspergilloides, Streptomyces septatus]
Source tissue: culture filtrate [Streptomyces morookaense]; mycelium (weak activity) [Streptomyces violascens, Streptomyces morookaense, Streptomyces aspergilloides]
Subunits: monomer (1 * 24000, SDS-PAGE) [Streptomyces morookaense]; monomer (1 * 18000, SDS-PAGE) [Streptomyces hachijoensis]; monomer (1 * 21000, SDS-PAGE) [Streptomyces aspergilloides]
Molecular weight: 18000 Da (gel filtration) [Streptomyces hachijoensis]; 21000 Da (gel filtration) [Streptomyces septatus]; 21000 Da (1 * 21000, SDS-PAGE) [Streptomyces aspergilloides]; 23000 Da (gel filtration) [Streptomyces aspergilloides]; 24000 Da (1 * 24000, SDS-PAGE) [Streptomyces morookaense]; 25000 Da (gel filtration) [Streptomyces morookaense]; 26000 Da (gel filtration) [Streptomyces violascens]
pI: 6.85 (isoelectric focusing) [Streptomyces aspergilloides]; 6.9 (isoelectric focusing) [Streptomyces morookaense]; 7.54 [Streptomyces violascens]; 8.3 (isoelectric focusing) [Streptomyces hachijoensis]; 9.2 (isoelectric focusing) [Streptomyces septatus]

Nishino, T.; Murao, S. Characterization of pyrophosphoryl transfer reaction of ATP:nucleotide pyrophosphotransferase (1975), Agric. Biol. Chem., 39, 1007-1014.
Organisms: Streptomyces adephospholyticus
Substrates and products: ATP + ADP -> AMP + adenosine 3'-diphosphate 5'-diphosphate; ATP + AMP -> AMP + adenosine 3'-phosphate 5'-diphosphate; ATP + GDP -> AMP + guanosine 3'-diphosphate 5'-diphosphate; ATP + GMP -> AMP + guanosine 3'-phosphate 5'-diphosphate; ATP + GTP -> AMP + guanosine-3'-diphosphate-5'-triphosphate; ATP + IDP -> AMP + inosine 3'-diphosphate 5'-diphosphate; ATP + IMP -> AMP + inosine 3'-diphosphate 5'-phosphate; ATP + ITP -> AMP + inosine 3'-diphosphate 5'-triphosphate
Metals and ions: Co2+ (absolute requirement for bivalent cations, at pH 10.0 Mg2+ is most effective, while Mn2+, Co2+ and Zn2+ show little activity. At pH 7.0, Co2+ is most effective and Mg2+, Mn2+, Ni2+ and Fe2+ show little activity. Optimal concentration is 2.5 mM Co2+); Fe2+ (absolute requirement for bivalent cations, at pH 10.0 Mg2+ is most effective, while Mn2+, Co2+ and Zn2+ show little activity. At pH 7.0, Co2+ is most effective and Mg2+, Mn2+, Ni2+ and Fe2+ show little activity); Mg2+ (absolute requirement for bivalent cations, at pH 10.0, Mg2+ is most effective, while Mn2+, Co2+ and Zn2+ show little activity. At pH 7.0, Co2+ is most effective and Mg2+, Mn2+, Ni2+ and Fe2+ show little activity. Optimal concentration is 5 mM Mg2+); Mn2+ (absolute requirement for bivalent cations, at pH 10.0 Mg2+ is most effective, while Mn2+, Co2+ and Zn2+ show little activity. At pH 7.0, Co2+ is most effective and Mg2+, Mn2+, Ni2+ and Fe2+ show little activity); Ni2+ (absolute requirement for bivalent cations, at pH 10.0 Mg2+ is most effective, while Mn2+, Co2+ and Zn2+ show little activity. At pH 7.0, Co2+ is most effective and Mg2+, Mn2+, Ni2+ and Fe2+ show little activity)
pH optimum: 7.5-8 (synthesis of A5P, with Co2+ as activating cation); 9.5-10 (Mg2+ as activating cation)

Higuchi, T.; Mikuniya, T.; Osoegawa, K.; Ezaki, S.; Sumichika, H.; Mizui, Y.; Shoji, T.; Kishihara, K.; Muta, S.; Kuhara, S.; Mukai, J.I. Streptomyces ATP nucleotide 3'-pyrophosphokinase-gene cloning and sequence analysis (1994), Biosci. Biotechnol. Biochem., 58, 2182-2187.
Organisms: Streptomyces morookaense
Cloning: expression in Escherichia coli